Organism: Rattus norvegicus

Ligands in cell-cell communication lists:
1. Btc: listed by ConnectomeDB2025; inferred from the human pair; PMID 11254912
2. Dcn (Decorin): listed by ConnectomeDB2025; inferred from the human pair; PMID 10942781
3. Egf (Pro-epidermal growth factor): listed by ConnectomeDB2025; inferred from the human pair; PMID 9305636
4. Ereg (Proepiregulin): listed by ConnectomeDB2025; inferred from the human pair; PMID 9419975
5. Hbegf (Proheparin-binding EGF-like growth factor): listed by ConnectomeDB2025; inferred from the human pair; PMID 9135143
6. Nrg1 (Pro-neuregulin-1, membrane-bound isoform): listed by ConnectomeDB2025; inferred from the human pair; PMID 10348342, 10537356, 10995872, 22891299, 8062828, 9565587
7. Nrg2 (Pro-neuregulin-2, membrane-bound isoform): listed by ConnectomeDB2025; PMID 9168114, 9168115
8. Nrg3: listed by ConnectomeDB2025; inferred from the human pair; PMID 9275162, 9772300
9. Nrg4: listed by ConnectomeDB2025; inferred from the human pair; PMID 10348342
10. S100a4 (Protein S100-A4): listed by ConnectomeDB2025; inferred from the human pair; PMID 30083275
11. Tgfa (Protransforming growth factor alpha): listed by ConnectomeDB2025; inferred from the human pair; PMID 10918572

Receptor: Erbb4
Protein name: Receptor tyrosine-protein kinase erbB-4